Map of cytoskeleton remodeling pathway (Genego Metacore, fragment) overlapped with quantile-normalized estimations of protein abundance
Resveratrol suppresses human colon cancer cell proliferation and induces apoptosis via targeting the pentose phosphate and the talin-FAK signaling pathways-A proteomic approach. Jairam Vanamala, et al. Proteome Sci. 2011;9:49-49. PMC3175442, F4

Map of cytoskeleton remodeling pathway (Genego Metacore, fragment) overlapped with quantile-normalized estimations of protein abundance. Flags indicate direction of change (red, up-increased, blue; down-decreased) and fold change (length) of protein abundance in relation to non-treated control. 1, IGF-1 and 2, Resveratrol. Results were expressed as mean for three replicate experiments for each treatment group.

Text mining of the figure suggests these Homo sapiens genes: ILK, CAT, GRB2, GSK3B, CTNNB1, HRAS, LIMK2, LIMK1, MAPK1
